ADRA2C: pathway-derived functional interactions
Reactome functional interaction network. Organism: Homo sapiens.

- ADRA2C acts on [activation] SFTPB, SFTPC.
- ADRA2C acts on and is inhibited (-) by [activation, inhibition] ADGRF5.
- ADRA2C is acted on by [catalysis] GRK1, GRK2, GRK3, GRK4, GRK5, GRK6, GRK7.
- ADRA2C is functionally linked, without direction, to [same complex, shared input] ARRB1, ARRB2, GNAI1, GNAI2, GNAI3, GNAT3, GNAZ, GNB1, GNG10, GNG12, GNG2, GNG3, GNG4, GNG5, GNG7, GNG8, GNGT1, GNGT2.
- ADRA2C is functionally linked, without direction, to [same reaction] ADORA2A, ADORA2B, P2RY2.
- ADRA2C is inhibited by (-) [inhibition] GPSM1, GPSM3.